Pathway: IMP biosynthesis via de novo pathway
Organism: Herpetosiphon aurantiacus (strain ATCC 23779 / DSM 785 / 114-95)

Class: Purine metabolism

Sub-pathway: 5-amino-1-(5-phospho-D-ribosyl)imidazole-4-carboxamide from 5-amino-1-(5-phospho-D-ribosyl)imidazole-4-carboxylate
Step 1 of 2: Phosphoribosylaminoimidazole-succinocarboxamide synthase, gene purC (Haur_4835), UniProt A9B302, EC 6.3.2.6
  5-amino-1-(5-phospho-D-ribosyl)imidazole-4-carboxylate + L-aspartate + ATP = (2S)-2-[5-amino-1-(5-phospho-beta-D-ribosyl)imidazole-4-carboxamido]succinate + ADP + phosphate + 2 H(+) [RHEA:22628]
  Evidence for the pathway: by sequence model
